6beta-Hydroxytestosterone (cpd10196) in ModelSEED biochemistry

formula C19H28O3, charge 0, mass 304.0; SMILES C[C@]12CC[C@H]3[C@@H](C[C@@H](O)C4=CC(=O)CC[C@@]43C)[C@@H]1CC[C@@H]2O; InChIKey XSEGWEUVSZRCBC-ZVBLRVHNSA-N

Synonyms: (6beta,17beta)-6,17-dihydroxyandrost-4-en-3-one; 4-androsten-6beta,17beta-diol-3-one; 6-beta-hydroxytestosterone; 6beta,17beta-Dihydroxyandrost-4-en-3-one; 6beta,17beta-dihydroxy-4-androsten-3-one; 6beta,17beta-dihydroxyandrost-4-en-3-one

KEGG C14497; MetaCyc CPD-11570; ChEBI 34477; BiGG 6htststerone

Formed in:
- O2 + Testosterone + Reduced flavin <=> H2O + H+ + 6beta-Hydroxytestosterone + Flavin (rxn41460, EC 1.14.14.1)
- O2 + Testosterone + reduced [NADPH--hemoprotein reductase] <=> H2O + H+ + 6beta-Hydroxytestosterone + oxidized [NADPH--hemoprotein reductase] (rxn52251)